Multiple modes of AOAA’s action on H2S producing pathways and other transaminases in cancer cells
Cystathionine-β-synthase: Molecular Regulation and Pharmacological Inhibition. Karim Zuhra, et al. Biomolecules. 2020 May;10(5):697. PMC7277093, F12

Multiple modes of AOAA’s action on H2S producing pathways and other transaminases in cancer cells. AOAA suppresses cellular H2S levels by directly inhibiting CBS and CSE activity, by suppressing H2S formation through the 3-MST pathway via inhibition of cysteine amino transferase (CAT), and by inhibiting the non-enzymatic formation of H2S from vitamin B6 or PLP. In addition, AOAA also inhibits a variety of transaminases (including GOT1, a key enzyme of the malate/aspartate shuttle). In a cancer cell, these combined effects of AOAA may produce synergistic inhibition of cellular bioenergetics, resulting in an impairment of cancer cell proliferation and viability. By inhibiting CBS-derived and 3-MST-derived H2S, AOAA suppresses mitochondrial electron transport and cancer cell bioenergetics by preventing the donation electrons at complex II, by suppressing the H2S-induced direct stimulation of ATP synthase and by lifting the H2S-mediated inhibition of intramitochondrial adenylate cyclase (this latter effect is not shown on this scheme). The malate-aspartate shuttle translocates electrons that are produced in glycolysis across the semipermeable inner membrane of the mitochondrion to support oxidative phosphorylation. These electrons enter the electron transport chain at Complex I. The shuttle system is required because the mitochondrial inner membrane is impermeable to NADH (a primary reducing equivalent of the electron transport chain). In humans, the cytoplasmic enzyme (GOT1) is one of the key enzymes in the malate shuttle: it catalyzes the interconversion of aspartate and α-ketoglutarate to oxaloacetate and glutamate using PLP as a cofactor. By inhibiting GOT, AOAA reduces the transfer of electron donors to the mitochondria, thereby providing an additional mode for the suppression of cancer cell bioenergetics. Finally, many tumors up-regulate their metabolism through glutaminolysis. In this process, glutamine is taken up into the cells, and it rapidly deaminated by deaminases to yield glutamate (the uptake and the conversion is not shown in the current scheme). In turn, glutamate (Glu) is converted by alanine aminotransferase (ALT) enzymes, in particular by glutamate pyruvate transaminase 2 (GPT2) to α-ketoglutarate and enters the TCA cycle. Because AOAA inhibits ALT/GPT2, this process is inhibited, and the tumor cells become deprived from an important metabolic fuel. The current figure is a modified version of a figure that was reproduced by permission from [].

Automatic matches of the figure's words to Homo sapiens gene names (unchecked): CBS, CAT, GPT, GOT1, GOT2
